Reaction class: C1b-C2b:*-*:C2c+C6a-C2c+C6a; C2b-C1b:*-*:C2c+C6a-C2c+C6a
KEGG reaction class RC00668 (atom-type changes at the reaction centre, the different atoms and the matched atoms)

[Substrate-product pairs]
* cis-Aconitate / trans-Aconitate

[Reactions]
* trans-Aconitate <=> cis-Aconitate (R02244)

[Pathways]
* C5-Branched dibasic acid metabolism (rn00660)
* Metabolic pathways (rn01100)

[Orthologs]
* aconitate Delta-isomerase [EC:5.3.3.7] (K22002)
* aconitate Delta-isomerase [EC:5.3.3.7] (K22003)
